PhnR regulon
Acinetobacter baumannii AB0057, RegPrecise 3

Biological process: Phosphonate utilization; 2-aminoethylphosphonate utilization
Regulator family: GntR/Others
Regulator locus tag: AB57_1567
Regulog: PhnR - Moraxellaceae
Regulator type: Transcription factor
Regulation mode: repressor
Size: 5 genes in 2 operons
Method: comparative genomics reconstruction; positions are relative to the first gene's start codon

Regulated operons:
Operon phnS-phnT-phnU
  Site: AATCTGGTTTAAACCAGATT at -85 (score 6.4)
  phnS (AB57_1568): 2-aminoethylphosphonate ABC transporter, periplasmic binding component (TC 3.A.1.9.1)
  phnT (AB57_1569): 2-aminoethylphosphonate ABC transporter, ATP-binding protein (TC 3.A.1.9.1)
  phnU (AB57_1570): 2-aminoethylphosphonate ABC transporter, permease protein I (TC 3.A.1.9.1)
Operon phnW-phnX
  Site: CATCTGGTTTAAACCAGATT at -21 (score 6.3)
  phnW (AB57_1572): 2-aminoethylphosphonate:pyruvate aminotransferase (EC 2.6.1.37)
  phnX (AB57_1573): Phosphonoacetaldehyde hydrolase (EC 3.11.1.1)
